RHEA:11300: sequoyitol dehydrogenase

Enzyme classification: EC 1.1.1.143, sequoyitol dehydrogenase
Equation: 1D-5-O-methyl-myo-inositol + NAD(+) = 2D-5-O-methyl-2,3,5/4,6-pentahydroxycyclohexanone + NADH + H(+)
Left side:
- 1D-5-O-methyl-myo-inositol: CHEBI:15975; formula C7H14O6, charge 0; SMILES CO[C@H]1[C@H](O)[C@@H](O)[C@@H](O)[C@@H](O)[C@@H]1O
- NAD(+) [NAD(1−)]: CHEBI:57540; formula C21H26N7O14P2, charge -1; SMILES NC(=O)c1ccc[n+]([C@@H]2O[C@H](COP(=O)([O-])OP(=O)([O-])OC[C@H]3O[C@@H](n4cnc5c(N)ncnc54)[C@H](O)[C@@H]3O)[C@@H](O)[C@H]2O)c1
Right side:
- 2D-5-O-methyl-2,3,5/4,6-pentahydroxycyclohexanone: CHEBI:16058; formula C7H12O6, charge 0; SMILES CO[C@H]1[C@H](O)[C@@H](O)[C@@H](O)C(=O)[C@@H]1O
- NADH [NADH(2−)]: CHEBI:57945; formula C21H27N7O14P2, charge -2; SMILES NC(=O)C1=CN([C@@H]2O[C@H](COP(=O)([O-])OP(=O)([O-])OC[C@H]3O[C@@H](n4cnc5c(N)ncnc54)[C@H](O)[C@@H]3O)[C@@H](O)[C@H]2O)C=CC1
- H(+) [hydron]: CHEBI:15378; formula H, charge 1; SMILES [H+]
Reaction SMILES (left to right): CO[C@H]1[C@H](O)[C@@H](O)[C@@H](O)[C@@H](O)[C@@H]1O.NC(=O)C1=CC=C[N+]([C@@H]2O[C@H](COP(=O)([O-])OP(=O)([O-])OC[C@H]3O[C@@H](N4C=NC5=C4N=CN=C5N)[C@H](O)[C@@H]3O)[C@@H](O)[C@H]2O)=C1>>CO[C@H]1[C@H](O)[C@@H](O)[C@@H](O)C(=O)[C@@H]1O.NC(=O)C1=CN([C@@H]2O[C@H](COP(=O)([O-])OP(=O)([O-])OC[C@H]3O[C@@H](N4C=NC5=C4N=CN=C5N)[C@H](O)[C@@H]3O)[C@@H](O)[C@H]2O)C=CC1.[H+]
Status: approved, chemically balanced.
Gene Ontology function: GO:0050280 sequoyitol dehydrogenase activity
Cross-references: KEGG R03497; MetaCyc SEQUOYITOL-DEHYDROGENASE-RXN

Literature: PMID:4389340
